Organism: Staphylococcus aureus (strain Mu50 / ATCC 700699)

Member: Transketolase, gene tkt (SAV1342), UniProt P66962, EC 2.2.1.1
  D-sedoheptulose 7-phosphate + D-glyceraldehyde 3-phosphate = aldehydo-D-ribose 5-phosphate + D-xylulose 5-phosphate [RHEA:10508]
  Cofactors: Mg(2+), Ca(2+), Mn(2+), Co(2+), thiamine diphosphate
  Evidence for the pathway: curator inference

Sub-pathway: D-ribose 5-phosphate from D-ribulose 5-phosphate (non-oxidative stage)
Step 1 of 1: Ribose-5-phosphate isomerase A, gene rpiA (SAV2336), UniProt P66694, EC 5.3.1.6
  aldehydo-D-ribose 5-phosphate = D-ribulose 5-phosphate [RHEA:14657]
  Function: Catalyzes the reversible conversion of ribose-5-phosphate to ribulose 5-phosphate.
  Evidence for the pathway: by sequence model

Sub-pathway: D-ribulose 5-phosphate from D-glucose 6-phosphate (oxidative stage)
Step 3 of 3: 6-phosphogluconate dehydrogenase, decarboxylating, gene gnd (SAV1511), UniProt Q931R3, EC 1.1.1.44
  6-phospho-D-gluconate + NADP(+) = D-ribulose 5-phosphate + CO2 + NADPH [RHEA:10116]
  Function: Catalyzes the oxidative decarboxylation of 6-phosphogluconate to ribulose 5-phosphate and CO(2), with concomitant reduction of NADP to NADPH.
  Evidence for the pathway: by similarity

Pathway: pentose phosphate pathway (carbohydrate degradation) in Staphylococcus aureus (strain Mu50 / ATCC 700699).
